C1x-C1y:*-O1a:C1z+C5x-C1z+C5x
KEGG reaction class RC03493 (atom-type changes at the reaction centre, the different atoms and the matched atoms)

Substrate-product pairs:
- ent-3beta-Hydroxycassa-12,15-dien-2-one / ent-Cassa-12,15-dien-2-one

Reactions:
- ent-Cassa-12,15-dien-2-one + [Reduced NADPH---hemoprotein reductase] + Oxygen <=> ent-3beta-Hydroxycassa-12,15-dien-2-one + [Oxidized NADPH---hemoprotein reductase] + H2O (R11984)
